A KEGG ortholog group

## Reactions catalysed
* Tetradecanoyl-[acp] + Stearoyl-KDO2-lipid IVA <=> H. pylori KDO2-lipid A + Acyl-carrier protein (R12194)

## Pathways
* Lipopolysaccharide biosynthesis (map00540)
* Metabolic pathways (map01100)

## Modules
* KDO2-lipid A biosynthesis, Raetz pathway, non-LpxL-LpxM type (M00866)

## Functional classification
* KEGG Orthology (KO) > Brite Hierarchies > Protein families: metabolism > Lipopolysaccharide biosynthesis proteins
* Lipopolysaccharide biosynthesis proteins > Lipid A

The ortholog described above: Kdo2-lipid IVA 3' secondary acyltransferase
KEGG ortholog K09778
Symbol: lpxJ
EC: 2.3.1.-

## Cross-references
* COG: COG2121

## References
* Rubin EJ et al. Identification of a broad family of lipid A late acyltransferases with non-canonical substrate specificity. Mol Microbiol 91:887-99 (2014) doi:10.1111/mmi.12501
